MNXR172183: 3',5'-nucleoside bisphosphate phosphatase

Reaction: 2'-Deoxycytidine 3',5'-bisphosphate (MNXM1099662) + H2O (WATER) = dCMP (MNXM266) + phosphate (MNXM9)
Not balanced or not checked.
Compounds:
- 2'-Deoxycytidine 3',5'-bisphosphate (MNXM1099662; sabiorkM:30085)
- H2O (WATER; mnx:WATER), H2O, charge 0, SMILES [H]O[H]
- dCMP (MNXM266; chebi:57566), C9H12N3O7P, charge -2, SMILES NC1=NC(=O)N([C@H]2C[C@H](O)[C@@H](COP(=O)([O-])[O-])O2)C=C1
- phosphate (MNXM9; chebi:43474), HO4P, charge -2, SMILES [H]OP(=O)([O-])[O-]
EC numbers: 3.1.3.97 (3',5'-nucleoside bisphosphate phosphatase)

The same reaction in each source database:
- SABIO-RK 14294: H2O + 2'-Deoxycytidine 3',5'-bisphosphate = Phosphate + dCMP
